Candidate Homo sapiens genes, from OCR of the figure and alias matching: MTOR, EGFR, NOTCH1

Caption: Targeting the PI3K/Akt/mTOR Pathway in BCSCs with synthetic drugs: This figure depicts synthetic inhibitors targeting the PI3K/Akt/mTOR pathway in BCSCs to reduce survival, proliferation, and resistance. Key agents include Everolimus (mTOR inhibitor) and dual inhibitors (e.g., VS-5584, NVP-BEZ235) that block both PI3K and mTOR, disrupting mammosphere formation and self-renewal. Other inhibitors, like PKI-402 and B591, enhance radiosensitivity and apoptosis in BCSCs. These targeted therapies inhibit essential pathways for BCSC maintenance, aiming to overcome tumor initiation, therapeutic resistance, and recurrence
Paper: The role of the mTOR pathway in breast cancer stem cells (BCSCs): mechanisms and therapeutic potentials. Chen Zhang, et al. Stem Cell Res Ther. 2025;16(NA). PMC11954216, F3
Pathway figure: Targeting the PI3K/Akt/mTOR Pathway in BCSCs with synthetic drugs: This figure depicts synthetic inhibitors targeting the PI3K/Akt/mTOR pathway in BCSCs to reduce survival, proliferation, and resistance
